Proposed pathway for the isomerization and production of a C8-linker from a C7-alkenyl BODIPY following metathesis with a vinyl chromanol
Synthesis and Characterization of BODIPY-α-Tocopherol: A Fluorescent Form of Vitamin E. Ryan West, et al. J Org Chem. ;75(9):2883-2892. PMC2891523, F4

Possible Homo sapiens genes, matched automatically to the figure's text: C7, FBN1, C2
